One subsystem of OptFlux repository model iSR432, a genome-scale metabolic model of an organism that the file does not name: 1 reaction.

1. phenylacetate-CoAligase, EC 6.2.1.30
   ATP C10H12N5O13P3 + CoA + Phenylacetic acid → AMP C10H12N5O7P + Phenylacetyl-CoA + Diphosphate  (cytosol)

Subsystem: Phenylalanine metabolism